MetaCyc pathway class: Bioluminescence

ModelSEED biochemistry holds 47 reactions in this class.

Pathways whose reactions all fall in this class (7):
- bacterial bioluminescence (10 reactions)
- coral bioluminescence (7 reactions)
- dinoflagellate bioluminescence (2 reactions)
- firefly bioluminescence (14 reactions)
- fungal bioluminescence (5 reactions)
- jellyfish bioluminescence (7 reactions)
- squid bioluminescence (4 reactions)